Compound: Fucosterol
KEGG compound C08817

## Properties
* Formula: C29H48O
* Exact mass: 412.3705
* Mol weight: 412.69

## Pathways
* Biosynthesis of plant secondary metabolites (map01060)

## Classification
* Compounds with biological roles > Steroids > 29-Carbon atoms > Stigmastane derivatives
* Lipids > ST  Sterol lipids > ST01 Sterols > ST0104 Stigmasterols and C24-ethyl derivatives
* Phytochemical compounds > Terpenoids > Steroids > Stigmastane

## Cross-references
* CAS: 17605-67-3
* PubChem: 11010
* ChEBI: 27865
* LIPIDMAPS: LMST01040255
* KNApSAcK: C00003653
* J-GLOBAL: J9.102B
